LPXN (leupaxin)
Homo sapiens, CollecTRI2

Regulator class: transcription cofactor
Content: signed links from curated resources and from text mining of abstracts (ExTRI2); counts in brackets are statements of an increase or a decrease

Activated targets (8):
- MAP3K7 (mitogen-activated protein kinase kinase kinase 7): ExTRI2; PMID 26079947
- CTNNB1 (catenin beta 1): ExTRI2; PMID 26361959
- ESR1 (estrogen receptor 1): ExTRI2 (2 up, 0 down); PMID 25955236
- S100P (S100 calcium binding protein P): ExTRI2 (2 up, 0 down); PMID 29975926
- CALD1 (caldesmon 1): ExTRI2; PMID 26079947
- CIDEC (cell death inducing DFFA like effector c): ExTRI2; PMID 38159847
- MAPK1 (mitogen-activated protein kinase 1): ExTRI2 (2 up, 0 down); PMID 28641616
- NR4A1 (nuclear receptor subfamily 4 group A member 1): ExTRI2; PMID 18451096

Repressed targets (3):
- AKT1 (AKT serine/threonine kinase 1): ExTRI2; PMID 17640867
- CTNND1 (catenin delta 1): ExTRI2 (1 up, 1 down); PMID 19701244
- MAPK8 (mitogen-activated protein kinase 8): ExTRI2; PMID 30655748

Targets with no sign in the literature, given a positive sign by the database's default rules (1):
- PTK2B (protein tyrosine kinase 2 beta): ExTRI2; PMID 26866573
